MNXR202538: reaction in the MetaNetX namespace

Reaction: NADH + acetophenone + H(+) + NH4(+) = (R)-1-phenylethylamine + NAD(+) + H2O
Mass and charge balanced.
Compounds:
- NADH (MNXM10; chebi:57945), C21H27N7O14P2, charge -2, SMILES NC(=O)C1=CN([C@@H]2O[C@H](COP(=O)([O-])OP(=O)([O-])OC[C@H]3O[C@@H](N4C=NC5=C4N=CN=C5N)[C@H](O)[C@@H]3O)[C@@H](O)[C@H]2O)C=CC1
- acetophenone (MNXM1719; chebi:27632), C8H8O, charge 0, SMILES CC(=O)C1=CC=CC=C1
- H(+) (MNXM1; mnx:PROTON), H, charge 1, SMILES [H+]
- NH4(+) (MNXM729302; chebi:28938), H4N, charge 1, SMILES [H][N+]([H])([H])[H]
- (R)-1-phenylethylamine (MNXM30451; chebi:141112), C8H12N, charge 1, SMILES C[C@@H]([NH3+])C1=CC=CC=C1
- NAD(+) (MNXM8; chebi:57540), C21H26N7O14P2, charge -1, SMILES NC(=O)C1=CC=C[N+]([C@@H]2O[C@H](COP(=O)([O-])OP(=O)([O-])OC[C@H]3O[C@@H](N4C=NC5=C4N=CN=C5N)[C@H](O)[C@@H]3O)[C@@H](O)[C@H]2O)=C1
- H2O (WATER; mnx:WATER), H2O, charge 0, SMILES [H]O[H]

The same reaction in each source database:
- Rhea 76867: (R)-1-phenylethylamine + NAD(+) + H2O = acetophenone + NH4(+) + NADH + H(+)
